Regulator: HEYL (hes related family bHLH transcription factor with YRPW motif like)
Species: Homo sapiens
Database: CollecTRI2
Regulator class: DNA-binding transcription factor
Content: signed links from curated resources and from text mining of abstracts (ExTRI2); counts in brackets are statements of an increase or a decrease

Activated targets (11):
- ESR1 (estrogen receptor 1): ExTRI2; PMID 35096586
- NEUROG2 (neurogenin 2): ExTRI2, NTNU Curated (2 up, 0 down); PMID 21259317
- TP53 (tumor protein p53): ExTRI2; PMID 25179429
- CDKN2A (cyclin dependent kinase inhibitor 2A): ExTRI2; PMID 25179429
- CYP19A1 (cytochrome P450 family 19 subfamily A member 1): ExTRI2 (2 up, 0 down); PMID 35096586
- COL1A1 (collagen type I alpha 1 chain): ExTRI2; PMID 37026620
- CDH11 (cadherin 11): ExTRI2; PMID 32463580
- NFE2L2 (NFE2 like bZIP transcription factor 2): ExTRI2; PMID 26418810
- DCTN6 (dynactin subunit 6): ExTRI2; PMID 25179429
- ETV1 (ETS variant transcription factor 1): ExTRI2; PMID 19631204
- CDKN1A (cyclin dependent kinase inhibitor 1A): ExTRI2; PMID 25179429

Repressed targets (15):
- AR (androgen receptor): ExTRI2, TRRUST (0 up, 4 down); PMID 21454491
- HEY2 (hes related family bHLH transcription factor with YRPW motif 2): ExTRI2, GEREDB (0 up, 2 down); PMID 19631204
- HES1 (hes family bHLH transcription factor 1): ExTRI2, NTNU Curated (0 up, 2 down); PMID 21259317
- HEY1 (hes related family bHLH transcription factor with YRPW motif 1): ExTRI2, GEREDB (0 up, 2 down); PMID 19631204
- MYC (MYC proto-oncogene, bHLH transcription factor): ExTRI2; PMID 25179429
- VEGFA (vascular endothelial growth factor A): ExTRI2; PMID 35020502
- MYBL2 (MYB proto-oncogene like 2): ExTRI2; PMID 36854682
- CCNB1 (cyclin B1): ExTRI2; PMID 25179429
- TGFB1 (transforming growth factor beta 1): ExTRI2; PMID 25217524
- SMTN (smoothelin): ExTRI2, GEREDB (1 up, 1 down); PMID 15987768
- VEGFB (vascular endothelial growth factor B): ExTRI2; PMID 35020502
- ATOH1 (atonal bHLH transcription factor 1): ExTRI2; PMID 37681879
- MYOD1 (myogenic differentiation 1): ExTRI2 (0 up, 3 down); PMID 31545169, 35020502
- NPPA (natriuretic peptide A): ExTRI2; PMID 16199874
- BCL2 (BCL2 apoptosis regulator): ExTRI2; PMID 25179429

Targets with no sign in the literature, given a negative sign by the database's default rules (1):
- NTRK3 (neurotrophic receptor tyrosine kinase 3): ExTRI2; PMID 19631204
